Reaction: L-Alaninoylhydroxamic acid (MNXM168071) + NH4(+) (MNXM729302) = L-alaninamide (MNXM59268) + hydroxylamine (MNXM730229)
Not balanced or not checked.

The same reaction in each source database:
- SABIO-RK: Hydroxylamine + L-Alaninamide = NH3 + L-Alaninoylhydroxamic acid

Names: amidase
EC numbers: 3.5.1.4 (amidase)
Source identifiers: SABIO-RK 10118
MetaNetX MNXR129456
